Intratumoral microbiota promotes tumorigenesis and tumor progression through several mechanisms
Intratumoral Microbiota: Insights from Anatomical, Molecular, and Clinical Perspectives. Claudia Lombardo, et al. J Pers Med. 2024 Nov;14(11). PMC11595780, F4

The intratumoral microbiota promotes tumorigenesis and tumor progression through several mechanisms. Many microbes produce compounds like toxins and ROS that can directly cause DNA damage and thus increase mutagenesis. Other microbes promote the activation of oncogenic pathways, such as the β-catenin signaling pathway. For instance, cytotoxin-associated antigen A (CagA) produced by H. pylori, FadA produced by F. nucleatum, Btf produced by B. fragilis, and AvrA produced by S. typhi interact with E-cadherin or β-catenin enhancing the abnormal proliferation of cancer cells. Intratumoral microorganisms also influence cytokine production, inducing a proinflammatory response and inhibiting the immune response. Finally, the activation of β-catenin induces the nuclear translocation of the β-catenin/T-cell factor/lymphoid enhancer factor family (TCF/LEF) complex, which promotes the transcription of different tumorigenic genes

Candidate Homo sapiens genes, from OCR of the figure and alias matching: CDH1, STAT3, CTNNB1
